A KEGG organism pathway
Organism: Homo sapiens (human) (Eukaryotes > Animals > Mammals > Primates)

Interactions and regulation:
Key: -> activation, -| inhibition, => induced expression, =| repressed expression, --- binding, -+- dissociation, ..> indirect effect, -/- lost interaction, ... state change.
CRB3 --- PARD6A/PARD6G/PARD6B; PALS1
PARD6A/PARD6G/PARD6B --- PALS1; PRKCI/PRKCZ
PRKCI/PRKCZ --- AMOT/AMOTL1/AMOTL2
PRKCI/PRKCZ -> PARD3; LLGL2/LLGL1 (phosphorylation)
AMOT/AMOTL1/AMOTL2 -| ARHGAP17
ARHGAP17 -| CDC42; RAC1
PARD3 -| TIAM1
TIAM1 -> RAC1
LLGL2/LLGL1 --- DLG1; SCRIB
PALS1 --- MPP4; PATJ; MPDZ
PATJ --- AMOT/AMOTL1/AMOTL2
MPDZ --- AMOT/AMOTL1/AMOTL2
CDC42 -> PARD6A/PARD6G/PARD6B
PPP2CA group (PPP2CA, PPP2CB, PPP2R1A, PPP2R1B, PPP2R2A, PPP2R2B, PPP2R2C, PPP2R2D) -| PRKCI/PRKCZ (dephosphorylation)
NF2 -| AMOT/AMOTL1/AMOTL2
CLDN24 group (CLDN24, CLDN34, CLDN16, CLDN4, CLDN3, CLDN7, CLDN23, CLDN19, CLDN14, CLDN15, CLDN17, CLDN20, CLDN11, CLDN18, CLDN22, CLDN25, CLDN5, CLDN10, CLDN8, CLDN6, CLDN2, CLDN1, CLDN9) --- CLDN24 group
CLDN24 group --- TJP3; PARD3; TJP1
TJP3 --- PATJ
TJP1 --- TJAP1
TJAP1 --- the complex of DLG3 + DLG2
TJP1 --- CGN; CGNL1
CGN -> GATA4
CGN -| ARHGEF2
ARHGEF2 -> RHOA
RHOA -> GATA4
GATA4 => CLDN24 group
CGNL1 -| ARHGEF2
OCLN --- OCLN
OCLN --- PARD3; TJP1
F11R/JAM2/JAM3 --- F11R/JAM2/JAM3
F11R/JAM2/JAM3 --- PARD3; TJP1
POPDC1 --- POPDC1
POPDC1 --- TJP1
NEDD4L/NEDD4 ubiquitinates DLG3
MARVELD3 --- MARVELD3
MARVELD3 -| MAP3K1
MAP3K1 -> MAPK8/MAPK9/MAPK10 (phosphorylation)
MAPK8/MAPK9/MAPK10 -> JUN (phosphorylation)
JUN => CD1A group (CD1A, CD1B, CD1C, CD1D, CD1E)
TJP1 -| YBX3
CFTR --- TJP1; NHERF1
NHERF1 --- MSN/RDX/EZR
MSN/RDX/EZR --- ACTB/ACTG1
HSPA4 -| TJP1
the complex of CDK4 + SYMPK + YBX3 --- CDK4
the complex of CDK4 + SYMPK + YBX3 -> CCND1
the complex of CDK4 + SYMPK + YBX3 => PCNA
the complex of CDK4 + SYMPK + YBX3 =| ERBB2; RUNX1
Calcium cation -> MAP3K5
MAP3K5 -> MAP2K7
MAP2K7 -> MAPK8/MAPK9/MAPK10
MAPK8/MAPK9/MAPK10 -> SRC
SRC -> TJP1; OCLN (phosphorylation)
PRKCE -> MSN/RDX/EZR (phosphorylation)
TJP1 --- CTTN/HCLS1; VASP
CGN --- ARHGEF18
ARHGEF18 -> RHOA
ARHGEF18 --- PATJ
RHOA -> ROCK1/ROCK2
ROCK1/ROCK2 -> MYL2
CTTN/HCLS1 --- ARPC5 group (ARPC5, ARPC4, ARPC3, ARPC1B, ACTR3, ACTR2, ARPC2, ARPC1A, ACTR3B, ACTR3C, ARPC5L); ACTB/ACTG1; WHAMM/WAS
PPP2CA group -| OCLN (dephosphorylation)
the complex of ARPC5 group + ACTB/ACTG1 + WHAMM/WAS --- ARPC5 group
PARD3 -> PATJ
RAB13 -| PRKACA/PRKACB/PRKACG
PRKACA/PRKACB/PRKACG -> VASP (phosphorylation)
IGSF5 --- IGSF5
IGSF5 --- MAGI1
MAGI1 --- SYNPO; ACTN4/ACTN1
ACTN4/ACTN1 --- MICALL2
MICALL2 --- RAB8A/RAB8B; RAB13
PRKCI/PRKCZ -| EPB41L4B (phosphorylation)
PRKCI/PRKCZ --- PARD6A/PARD6G/PARD6B
PRKCI/PRKCZ -> STK11 (phosphorylation)
EPB41L4B -> ARHGEF18
STK11 -> PRKAG2 group (PRKAG2, PRKAG3, PRKAA1, PRKAA2, PRKAB1, PRKAB2, PRKAG1) (phosphorylation)
STK11 -> ARHGEF18
PRKAG2 group -> MYL2 (phosphorylation, indirect effect)
MYL2 -> MYL12B group (MYL12B, MYL9, MYL12A, MYL6B, MYH9, MYH10, MYH11, MYL6, MYH14)
ACTB/ACTG1 --- SYNPO; ACTN4/ACTN1
MARVELD2 --- MARVELD2
MARVELD2 --- TJP1; TUBA1B group (TUBA1B, TUBA3E, TUBA3D, TUBA8, TUBA4A, TUBA3C, TUBA1A, TUBAL3, TUBA1C)
TUBA1B group -> CDC42
CDC42 -> WHAMM/WAS
WHAMM/WAS --- ARPC5 group; ACTB/ACTG1
ARPC5 group --- ACTB/ACTG1
TJP1 --- TUBA1B group
F11R --- F11R
F11R --- AFDN
AFDN --- TJP1/TJP2; RAP1A
RAP1A -> ITGB1 (indirect effect)
TJP1/TJP2 --- RAPGEF2
RAPGEF2 -> RAP2C
RAP2C -| RHOA
F11R --- RAPGEF6; TJP1/TJP2
RAPGEF6 -> RAP1A

Genes:
CLDN24 (100132463): claudin 24 [K06087]
CLDN34 (100288814): claudin 34 [K06087]
OCLN (100506658): occludin [K06088]
ARPC5 (10092): actin related protein 2/3 complex subunit 5 [K05754]
ARPC4 (10093): actin related protein 2/3 complex subunit 4 [K05755]
ARPC3 (10094): actin related protein 2/3 complex subunit 3 [K05756]
ARPC1B (10095): actin related protein 2/3 complex subunit 1B [K05757]
ACTR3 (10096): actin related protein 3 [K18584]
ACTR2 (10097): actin related protein 2 [K17260]
ARPC2 (10109): actin related protein 2/3 complex subunit 2 [K05758]
CDK4 (1019): cyclin dependent kinase 4 [K02089; EC 2.7.11.22]
PATJ (10207): PATJ crumbs cell polarity complex component [K06092]
TUBA1B (10376): tubulin alpha 1b [K07374]
MYL12B (103910): myosin light chain 12B [K12757]
MYL9 (10398): myosin light chain 9 [K12755]
ARPC1A (10552): actin related protein 2/3 complex subunit 1A [K05757]
MYL12A (10627): myosin light chain 12A [K12757]
CLDN16 (10686): claudin 16 [K06087]
CFTR (1080): CF transmembrane conductance regulator [K05031; EC 5.6.1.6]
POPDC1 (11149): popeye domain cAMP effector 1 [K21108]
TUBA3E (112714): tubulin alpha 3e [K07374]
TUBA3D (113457): tubulin alpha 3d [K07374]
SYNPO (11346): synaptopodin [K21112]
WHAMM (123720): WASP homolog associated with actin, golgi membranes and microtubules [K20479]
CLDN4 (1364): claudin 4 [K06087]
CLDN3 (1365): claudin 3 [K06087]
CLDN7 (1366): claudin 7 [K06087]
CLDN23 (137075): claudin 23 [K06087]
MYL6B (140465): myosin light chain 6B [K12751]
CLDN19 (149461): claudin 19 [K06087]
IGSF5 (150084): immunoglobulin superfamily member 5 [K06786]
MARVELD2 (153562): MARVEL domain containing 2 [K17291]
AMOT (154796): angiomotin [K16819]
AMOTL1 (154810): angiomotin like 1 [K06104]
DLG1 (1739): discs large MAGUK scaffold protein 1 [K12076]
DLG2 (1740): discs large MAGUK scaffold protein 2 [K12075]
DLG3 (1741): discs large MAGUK scaffold protein 3 [K12075, K21098]
CTTN (2017): cortactin [K06106]
ERBB2 (2064): erb-b2 receptor tyrosine kinase 2 [K05083; EC 2.7.10.1]
NEDD4L (23327): NEDD4 like E3 ubiquitin protein ligase [K13305; EC 2.3.2.26]
ARHGEF18 (23370): Rho/Rac guanine nucleotide exchange factor 18 [K21066]
SCRIB (23513): scribble planar cell polarity protein [K16175]
CLDN14 (23562): claudin 14 [K06087]
CLDN15 (24146): claudin 15 [K06087]
GATA4 (2626): GATA binding protein 4 [K09183]
CLDN17 (26285): claudin 17 [K06087]
TJP3 (27134): tight junction protein 3 [K06097]
HCLS1 (3059): hematopoietic cell-specific Lyn substrate 1 [K06106]
HSPA4 (3308): heat shock protein family A (Hsp70) member 4 [K09489]
ITGB1 (3688): integrin subunit beta 1 [K05719]
JUN (3725): Jun proto-oncogene, AP-1 transcription factor subunit [K04448]
RHOA (387): ras homolog family member A [K04513]
LLGL2 (3993): LLGL scribble cell polarity complex component 2 [K06094]
LLGL1 (3996): LLGL scribble cell polarity complex component 1 [K06094]
MAP3K1 (4214): mitogen-activated protein kinase kinase kinase 1 [K04416; EC 2.7.11.25]
MAP3K5 (4217): mitogen-activated protein kinase kinase kinase 5 [K04426; EC 2.7.11.25]
RAB8A (4218): RAB8A, member RAS oncogene family [K07901]
AFDN (4301): afadin, adherens junction formation factor [K05702]
MSN (4478): moesin [K05763]
MYH9 (4627): myosin heavy chain 9 [K10352]
MYH10 (4628): myosin heavy chain 10 [K10352]
MYH11 (4629): myosin heavy chain 11 [K10352]
MYL2 (4633): myosin light chain 2 [K10351]
MYL6 (4637): myosin light chain 6 [K12751]
NEDD4 (4734): NEDD4 E3 ubiquitin protein ligase [K10591; EC 2.3.2.26]
NF2 (4771): NF2, moesin-ezrin-radixin like (MERLIN) tumor suppressor [K16684]
CLDN20 (49861): claudin 20 [K06087]
CLDN11 (5010): claudin 11 [K06087]
F11R (50848): F11 receptor [K06089]
PARD6A (50855): par-6 family cell polarity regulator alpha [K06093]
PCNA (5111): proliferating cell nuclear antigen [K04802]
CLDN18 (51208): claudin 18 [K06087]
AMOTL2 (51421): angiomotin like 2 [K06104]
PRKAG2 (51422): protein kinase AMP-activated non-catalytic subunit gamma 2 [K07200]
RAPGEF6 (51735): Rap guanine nucleotide exchange factor 6 [K08020]
RAB8B (51762): RAB8B, member RAS oncogene family [K07902]
TUBA8 (51807): tubulin alpha 8 [K07374]
PRKAG3 (53632): protein kinase AMP-activated non-catalytic subunit gamma 3 [K07200]
CLDN22 (53842): claudin 22 [K06087]
EPB41L4B (54566): erythrocyte membrane protein band 4.1 like 4B [K21111]
ARHGAP17 (55114): Rho GTPase activating protein 17 [K20638]
PPP2CA (5515): protein phosphatase 2 catalytic subunit alpha [K04382; EC 3.1.3.16]
PPP2CB (5516): protein phosphatase 2 catalytic subunit beta [K04382; EC 3.1.3.16]
PPP2R1A (5518): protein phosphatase 2 scaffold subunit Aalpha [K03456]
PPP2R1B (5519): protein phosphatase 2 scaffold subunit Abeta [K03456]
PPP2R2A (5520): protein phosphatase 2 regulatory subunit Balpha [K04354]
PPP2R2B (5521): protein phosphatase 2 regulatory subunit Bbeta [K04354]
PPP2R2C (5522): protein phosphatase 2 regulatory subunit Bgamma [K04354]
PRKAA1 (5562): protein kinase AMP-activated catalytic subunit alpha 1 [K07198; EC 2.7.11.31]
PRKAA2 (5563): protein kinase AMP-activated catalytic subunit alpha 2 [K07198; EC 2.7.11.31]
PRKAB1 (5564): protein kinase AMP-activated non-catalytic subunit beta 1 [K07199]
PRKAB2 (5565): protein kinase AMP-activated non-catalytic subunit beta 2 [K07199]
PRKACA (5566): protein kinase cAMP-activated catalytic subunit alpha [K04345; EC 2.7.11.11]
PRKACB (5567): protein kinase cAMP-activated catalytic subunit beta [K04345; EC 2.7.11.11]
PRKACG (5568): protein kinase cAMP-activated catalytic subunit gamma [K04345; EC 2.7.11.11]
PRKAG1 (5571): protein kinase AMP-activated non-catalytic subunit gamma 1 [K07200]
PRKCE (5581): protein kinase C epsilon [K18050; EC 2.7.11.13]
PRKCI (5584): protein kinase C iota [K06069; EC 2.7.11.13]
PPP2R2D (55844): protein phosphatase 2 regulatory subunit Bdelta [K04354]
PRKCZ (5590): protein kinase C zeta [K06069, K18952; EC 2.7.11.13, 2.7.11.13]
MAPK8 (5599): mitogen-activated protein kinase 8 [K04440; EC 2.7.11.24]
MAPK9 (5601): mitogen-activated protein kinase 9 [K04440; EC 2.7.11.24]
MAPK10 (5602): mitogen-activated protein kinase 10 [K04440; EC 2.7.11.24]
MAP2K7 (5609): mitogen-activated protein kinase kinase 7 [K04431; EC 2.7.12.2]
PARD3 (56288): par-3 family cell polarity regulator [K04237]
ACTR3B (57180): actin related protein 3B [K18584]
CGN (57530): cingulin [K06102]
RAP2C (57826): RAP2C, member of RAS oncogene family [K07839]
JAM2 (58494): junctional adhesion molecule 2 [K06735]
MPP4 (58538): MAGUK p55 scaffold protein 4 [K21109]
RAB13 (5872): RAB13, member RAS oncogene family [K06109]
RAC1 (5879): Rac family small GTPase 1 [K04392]
RAP1A (5906): RAP1A, member of RAS oncogene family [K04353]
CCND1 (595): cyclin D1 [K04503]
RDX (5962): radixin [K05762]
ACTB (60): actin beta [K05692]
ROCK1 (6093): Rho associated coiled-coil containing protein kinase 1 [K04514; EC 2.7.11.39]
PALS1 (64398): protein associated with LIN7 1, MAGUK p55 family member [K06091]
CLDN25 (644672): claudin 25 [K06087]
ACTR3C (653857): actin related protein 3C [K18584]
SRC (6714): SRC proto-oncogene, non-receptor tyrosine kinase [K05704; EC 2.7.10.2]
STK11 (6794): serine/threonine kinase 11 [K07298; EC 2.7.11.1]
TIAM1 (7074): TIAM Rac1 associated GEF 1 [K05731]
TJP1 (7082): tight junction protein 1 [K05701]
ACTG1 (71): actin gamma 1 [K05692]
CLDN5 (7122): claudin 5 [K06087]
TUBA4A (7277): tubulin alpha 4a [K07374]
TUBA3C (7278): tubulin alpha 3c [K07374]
VASP (7408): vasodilator stimulated phosphoprotein [K06274]
EZR (7430): ezrin [K08007]
WAS (7454): WASP actin nucleation promoting factor [K05747]
CACNA1D (776): calcium voltage-gated channel subunit alpha1 D [K04851]
TUBA1A (7846): tubulin alpha 1a [K07374]
MICALL2 (79778): MICAL like 2 [K21068]
MYH14 (79784): myosin heavy chain 14 [K10352]
TUBAL3 (79861): tubulin alpha like 3 [K07374]
TUBA4B (80086): tubulin alpha 4b [K07374]
ACTN4 (81): actinin alpha 4 [K05699]
ARPC5L (81873): actin related protein 2/3 complex subunit 5 like [K05754]
SYMPK (8189): symplekin scaffold protein [K06100]
JAM3 (83700): junctional adhesion molecule 3 [K06785]
PARD6G (84552): par-6 family cell polarity regulator gamma [K06093]
PARD6B (84612): par-6 family cell polarity regulator beta [K06093]
TUBA1C (84790): tubulin alpha 1c [K07374]
CGNL1 (84952): cingulin like 1 [K21110]
YBX3 (8531): Y-box binding protein 3 [K06099]
RUNX1 (861): RUNX family transcription factor 1 [K08367]
ACTN1 (87): actinin alpha 1 [K05699]
MPDZ (8777): multiple PDZ domain crumbs cell polarity complex component [K06095]
CLDN12 (9069): claudin 12 [K06087]
CLDN10 (9071): claudin 10 [K06087]
CLDN8 (9073): claudin 8 [K06087]
CLDN6 (9074): claudin 6 [K06087]
CLDN2 (9075): claudin 2 [K06087]
CLDN1 (9076): claudin 1 [K06087]
CLDN9 (9080): claudin 9 [K06087]
CD1A (909): CD1a molecule [K06448]
CD1B (910): CD1b molecule [K06448]
CD1C (911): CD1c molecule [K06448]
CD1D (912): CD1d molecule [K06448]
CD1E (913): CD1e molecule [K06448]
ARHGEF2 (9181): Rho/Rac guanine nucleotide exchange factor 2 [K12791]
MARVELD3 (91862): MARVEL domain containing 3 [K21099]
MAGI1 (9223): membrane associated guanylate kinase, WW and PDZ domain containing 1 [K05631]
CRB3 (92359): crumbs cell polarity complex component 3 [K06090]
TJAP1 (93643): tight junction associated protein 1 [K06105]
NHERF1 (9368): NHERF family PDZ scaffold protein 1 [K13365]
TJP2 (9414): tight junction protein 2 [K06098]
ROCK2 (9475): Rho associated coiled-coil containing protein kinase 2 [K04514, K17388; EC 2.7.11.39, 2.7.11.39]
RAPGEF2 (9693): Rap guanine nucleotide exchange factor 2 [K08018]
CDC42 (998): cell division cycle 42 [K04393]

Compounds on the reference map, across all species:
Calcium cation

This pathway is Tight junction - Homo sapiens (human).
KEGG pathway hsa04530
Class: Cellular Processes > Cellular community - eukaryotes

Tight junctions (TJs) are essential for establishing a selectively permeable barrier to diffusion through the paracellular space between neighboring cells. TJs are composed of at least three types of transmembrane protein -occludin, claudin and junctional adhesion molecules (JAMs)- and a cytoplasmic 'plaque' consisting of many different proteins that form large complexes. These are proposed to be involved in junction assembly, barrier regulation, cell polarity, gene transcription, and other pathways.

Network elements:
The Scribble/Dlg/Lgl polarity module (N00340): LLGL == SCRIB == DLG1
CRB3-Pals1-PATJ complex (N00344): CRB3 == MPP5 == PATJ
Tight junction-Actin signaling pathway (N01287): (OCLN,CLDN) == TJP1 == CTTN == ARP2/3 == (ACTB,ACTG1)

Drugs:
Ivacaftor (USAN/INN); Lumacaftor and ivacaftor; Tezacaftor and ivacaftor; Zolbetuximab (USAN/INN); Elexacaftor, ivacaftor and tezacaftor; Bexotegrast (USAN/INN); Osemitamab (USAN/INN); Lixudebart (USAN/INN); Vanzacaftor, tezacaftor and deutivacaftor; Spevatamig (USAN/INN); Sonesitatug (USAN/INN); Sonesitatug vedotin (USAN/INN); Ixotatug (USAN/INN); Ixotatug vedotin (USAN/INN)

Related pathways:
Adherens junction; Regulation of actin cytoskeleton

References:
Zihni C et al. Tight junctions: from simple barriers to multifunctional molecular gates. Nat Rev Mol Cell Biol 17:564-80 (2016) doi:10.1038/nrm.2016.80
Martin-Belmonte F and Perez-Moreno M. Epithelial cell polarity, stem cells and cancer. Nat Rev Cancer 12:23-38 (2011) doi:10.1038/nrc3169
Weber C et al. The role of junctional adhesion molecules in vascular inflammation. Nat Rev Immunol 7:467-77 (2007) doi:10.1038/nri2096
Miyoshi J and Takai Y. Molecular perspective on tight-junction assembly and epithelial polarity. Adv Drug Deliv Rev 57:815-55 (2005) doi:10.1016/j.addr.2005.01.008
Mertens AE et al. Tiam1 takes PARt in cell polarity. Trends Cell Biol 16:308-16 (2006) doi:10.1016/j.tcb.2006.04.001
Shin K et al. Tight junctions and cell polarity. Annu Rev Cell Dev Biol 22:207-35 (2006) doi:10.1146/annurev.cellbio.22.010305.104219
Kooistra MR et al. Rap1: a key regulator in cell-cell junction formation. J Cell Sci 120:17-22 (2007) doi:10.1242/jcs.03306
Gonzalez-Mariscal L et al. Crosstalk of tight junction components with signaling pathways. Biochim Biophys Acta 1778:729-56 (2008) doi:10.1016/j.bbamem.2007.08.018
Assemat E et al. Polarity complex proteins. Biochim Biophys Acta 1778:614-30 (2008) doi:10.1016/j.bbamem.2007.08.029
Iden S and Collard JG. Crosstalk between small GTPases and polarity proteins in cell polarization. Nat Rev Mol Cell Biol 9:846-59 (2008) doi:10.1038/nrm2521
Rosse C et al. PKC and the control of localized signal dynamics. Nat Rev Mol Cell Biol 11:103-12 (2010) doi:10.1038/nrm2847
Terry S et al. Rho signaling and tight junction functions. Physiology (Bethesda) 25:16-26 (2010) doi:10.1152/physiol.00034.2009
Russ PK et al. Bves modulates tight junction associated signaling. PLoS One 6:e14563 (2011) doi:10.1371/journal.pone.0014563
Citi S et al. Regulation of small GTPases at epithelial cell-cell junctions. Mol Membr Biol 28:427-44 (2011) doi:10.3109/09687688.2011.603101
Lickert H and Van Campenhout CA. Evolution of the Discs large gene family provides new insights into the establishment of apical epithelial polarity and the etiology of mental retardation. Commun Integr Biol 5:287-90 (2012) doi:10.4161/cib.19792
Spadaro D et al. The control of gene expression and cell proliferation by the epithelial apical junctional complex. Essays Biochem 53:83-93 (2012) doi:10.1042/bse0530083
Moleirinho S et al. The Angiomotins--from discovery to function. FEBS Lett 588:2693-703 (2014) doi:10.1016/j.febslet.2014.02.006
Rodriguez-Boulan E and Macara IG. Organization and execution of the epithelial polarity programme. Nat Rev Mol Cell Biol 15:225-42 (2014) doi:10.1038/nrm3775
Gonzalez-Mariscal L et al. Tight junctions and the regulation of gene expression. Semin Cell Dev Biol 36:213-23 (2014) doi:10.1016/j.semcdb.2014.08.009
Mack NA and Georgiou M. The interdependence of the Rho GTPases and apicobasal cell polarity. Small GTPases 5:10 (2014) doi:10.4161/21541248.2014.973768
Citi S et al. Epithelial junctions and Rho family GTPases: the zonular signalosome. Small GTPases 5:1-15 (2014) doi:10.4161/21541248.2014.973760
Zihni C and Terry SJ. RhoGTPase signalling at epithelial tight junctions: Bridging the GAP between polarity and cancer. Int J Biochem Cell Biol 64:120-5 (2015) doi:10.1016/j.biocel.2015.02.020
Nakano A and Takashima S. LKB1 and AMP-activated protein kinase: regulators of cell polarity. Genes Cells 17:737-47 (2012) doi:10.1111/j.1365-2443.2012.01629.x
Patrie KM et al. Interaction of two actin-binding proteins, synaptopodin and alpha-actinin-4, with the tight junction protein MAGI-1. J Biol Chem 277:30183-90 (2002) doi:10.1074/jbc.M203072200
Yamamura R et al. The interaction of JRAB/MICAL-L2 with Rab8 and Rab13 coordinates the assembly of tight junctions and adherens junctions. Mol Biol Cell 19:971-83 (2008) doi:10.1091/mbc.E07-06-0551
Monteiro AC et al. JAM-A associates with ZO-2, afadin, and PDZ-GEF1 to activate Rap2c and regulate epithelial barrier function. Mol Biol Cell 24:2849-60 (2013) doi:10.1091/mbc.E13-06-0298
